MNXR173574: N-Acetyl-9-O-acetylneuraminate 9-O-acetylhydrolase

Reaction: N-acetyl-beta-neuraminate (MNXM1106047) + H(+) (MNXM1) + acetate (MNXM26) = N-acetyl-9-O-acetylneuraminate (MNXM1364460) + H2O (WATER)
Mass and charge balanced.
Compounds:
- N-acetyl-beta-neuraminate (MNXM1106047; chebi:58705), C11H18NO9, charge -1, SMILES CC(=O)N[C@H]1[C@H]([C@H](O)[C@H](O)CO)O[C@](O)(C(=O)[O-])C[C@@H]1O
- H(+) (MNXM1; mnx:PROTON), H, charge 1, SMILES [H+]
- acetate (MNXM26; chebi:30089), C2H3O2, charge -1, SMILES CC(=O)[O-]
- N-acetyl-9-O-acetylneuraminate (MNXM1364460; chebi:28999), C13H20NO10, charge -1, SMILES CC(=O)N[C@H]1[C@H]([C@H](O)[C@H](O)COC(C)=O)OC(O)(C(=O)[O-])C[C@@H]1O
- H2O (WATER; mnx:WATER), H2O, charge 0, SMILES [H]O[H]
EC numbers: 3.1.1.53 (sialate O-acetylesterase)

The same reaction in each source database:
- ModelSEED rxn15762 (N-Acetyl-9-O-acetylneuraminate 9-O-acetylhydrolase; R08601): H2O + N-Acetyl-9-O-acetylneuraminate = Acetate + H+ + N-Acetyl-beta-neuraminate
